N-(oxo-5,6-dihydrophenanthridin-2-yl)-N,N-dimethylacetamide hydrochloride (part 4 of 5)
Mus musculus, Comparative Toxicogenomics Database, MeSH C434926

- N-(oxo-5,6-dihydrophenanthridin-2-yl)-N,N-dimethylacetamide hydrochloride affects maintenance of cell number, in Oligodendroglia, Cells, Cultured (PMID 28600955)
- N-(oxo-5,6-dihydrophenanthridin-2-yl)-N,N-dimethylacetamide hydrochloride inhibits the reaction [Carbon Tetrachloride results in increased mitochondrial DNA catabolic process], in Mitochondria, Liver (PMID 27318789)
- N-(oxo-5,6-dihydrophenanthridin-2-yl)-N,N-dimethylacetamide hydrochloride affects mitochondrial DNA replication, in Brain (PMID 24935635)
- N-(oxo-5,6-dihydrophenanthridin-2-yl)-N,N-dimethylacetamide hydrochloride affects mitochondrial DNA replication, in Pancreas (PMID 24935635)
- N-(oxo-5,6-dihydrophenanthridin-2-yl)-N,N-dimethylacetamide hydrochloride affects mitochondrial DNA replication, in Spleen (PMID 24935635)
- N-(oxo-5,6-dihydrophenanthridin-2-yl)-N,N-dimethylacetamide hydrochloride affects mitochondrial DNA replication, in Heart (PMID 24935635)
- N-(oxo-5,6-dihydrophenanthridin-2-yl)-N,N-dimethylacetamide hydrochloride affects mitochondrial DNA replication, in Muscle, Skeletal (PMID 24935635)
- N-(oxo-5,6-dihydrophenanthridin-2-yl)-N,N-dimethylacetamide hydrochloride inhibits the reaction [Carbon Tetrachloride results in decreased mitochondrial electron transport, succinate to ubiquinone], in Mitochondria, Liver (PMID 27318789)
- N-(oxo-5,6-dihydrophenanthridin-2-yl)-N,N-dimethylacetamide hydrochloride inhibits the reaction [[Dietary Fats co-treated with Dietary Sucrose] results in decreased mitochondrial electron transport, succinate to ubiquinone], in Mitochondria, Liver (PMID 31273855)
- N-(oxo-5,6-dihydrophenanthridin-2-yl)-N,N-dimethylacetamide hydrochloride inhibits the reaction [[Dietary Fats co-treated with Dietary Sucrose] results in decreased mitochondrial genome maintenance], in Mitochondria, Liver (PMID 31273855)
- N-(oxo-5,6-dihydrophenanthridin-2-yl)-N,N-dimethylacetamide hydrochloride inhibits the reaction [NDUFS4 protein affects mitochondrion], in Motor Cortex, Mitochondria (PMID 24935635)
- N-(oxo-5,6-dihydrophenanthridin-2-yl)-N,N-dimethylacetamide hydrochloride inhibits the reaction [NDUFS4 protein affects mitochondrion], in Muscle, Skeletal, Mitochondria (PMID 24935635)
- N-(oxo-5,6-dihydrophenanthridin-2-yl)-N,N-dimethylacetamide hydrochloride inhibits the reaction [NDUFS4 protein affects mitochondrion organization], in Motor Cortex, Mitochondria (PMID 24935635)
- N-(oxo-5,6-dihydrophenanthridin-2-yl)-N,N-dimethylacetamide hydrochloride inhibits the reaction [NDUFS4 protein affects mitochondrion organization], in Muscle, Skeletal, Mitochondria (PMID 24935635)
- N-(oxo-5,6-dihydrophenanthridin-2-yl)-N,N-dimethylacetamide hydrochloride affects NAD biosynthetic process, in Spleen (PMID 24935635)
- N-(oxo-5,6-dihydrophenanthridin-2-yl)-N,N-dimethylacetamide hydrochloride inhibits the reaction [Ethanol results in decreased NAD biosynthetic process], in Liver (PMID 27984176)
- N-(oxo-5,6-dihydrophenanthridin-2-yl)-N,N-dimethylacetamide hydrochloride inhibits the reaction [Hydrogen Peroxide results in decreased NAD biosynthetic process], in Myoblasts, Cell Line, Transformed (PMID 26218895)
- N-(oxo-5,6-dihydrophenanthridin-2-yl)-N,N-dimethylacetamide hydrochloride inhibits the reaction [[Hydrogen Peroxide results in decreased NAD biosynthetic process] which results in decreased abundance of NAD], in Myoblasts, Cell Line, Transformed (PMID 26218895)
- N-(oxo-5,6-dihydrophenanthridin-2-yl)-N,N-dimethylacetamide hydrochloride inhibits the reaction [Ethanol results in decreased NADH dehydrogenase (ubiquinone) activity], in Liver, Mitochondria (PMID 27984176)
- [N-(oxo-5,6-dihydrophenanthridin-2-yl)-N,N-dimethylacetamide hydrochloride co-treated with TNF protein co-treated with IFNG protein co-treated with IL1B protein] results in increased necrotic cell death, in Glucagon-Secreting Cells, Cell Line, Transformed (PMID 31130919)
- [N-(oxo-5,6-dihydrophenanthridin-2-yl)-N,N-dimethylacetamide hydrochloride co-treated with TNF protein co-treated with IFNG protein co-treated with IL1B protein] results in increased necrotic cell death, in Insulin-Secreting Cells, Cell Line, Transformed (PMID 31130919)
- N-(oxo-5,6-dihydrophenanthridin-2-yl)-N,N-dimethylacetamide hydrochloride inhibits the reaction [Cisplatin results in increased necrotic cell death], in Kidney Tubules, Proximal, Cell Line (PMID 25806124)
- N-(oxo-5,6-dihydrophenanthridin-2-yl)-N,N-dimethylacetamide hydrochloride results in increased necrotic cell death, in Glucagon-Secreting Cells, Cell Line, Transformed (PMID 31130919)
- N-(oxo-5,6-dihydrophenanthridin-2-yl)-N,N-dimethylacetamide hydrochloride inhibits the reaction [[MBP protein co-treated with Freund's Adjuvant] results in increased negative regulation of blood-brain barrier permeability], in Spinal Cord (PMID 15159442)
- [N-(oxo-5,6-dihydrophenanthridin-2-yl)-N,N-dimethylacetamide hydrochloride co-treated with Temozolomide] results in increased negative regulation of cell population proliferation, in Melanocytes, Cell Line, Tumor (PMID 31133874)
- N-(oxo-5,6-dihydrophenanthridin-2-yl)-N,N-dimethylacetamide hydrochloride promotes the reaction [Cisplatin results in increased negative regulation of cell population proliferation], in Melanocytes, Cell Line, Tumor (PMID 31133874)
- N-(oxo-5,6-dihydrophenanthridin-2-yl)-N,N-dimethylacetamide hydrochloride promotes the reaction [Hydrogen Peroxide results in increased negative regulation of cell population proliferation], in Photoreceptor Cells, Vertebrate, Cell Line (PMID 31494107)
- N-(oxo-5,6-dihydrophenanthridin-2-yl)-N,N-dimethylacetamide hydrochloride results in increased negative regulation of cell population proliferation, in Mesenchymal Stem Cells, Cells, Cultured (PMID 26492236)
- N-(oxo-5,6-dihydrophenanthridin-2-yl)-N,N-dimethylacetamide hydrochloride results in increased negative regulation of cell population proliferation, in Osteoblasts, Cell Line (PMID 26492236)
- N-(oxo-5,6-dihydrophenanthridin-2-yl)-N,N-dimethylacetamide hydrochloride results in increased negative regulation of cell population proliferation, in Melanocytes, Cell Line, Tumor (PMID 31133874)
- N-(oxo-5,6-dihydrophenanthridin-2-yl)-N,N-dimethylacetamide hydrochloride inhibits the reaction [[Oxygen deficiency co-treated with Blood Glucose deficiency] results in increased negative regulation of cellular metabolic process], in Spinal Cord, Mitochondria (PMID 19640911)
- N-(oxo-5,6-dihydrophenanthridin-2-yl)-N,N-dimethylacetamide hydrochloride inhibits the reaction [[Oxygen deficiency co-treated with Blood Glucose deficiency] results in increased negative regulation of cellular metabolic process], in Hindlimb, Muscle, Skeletal, Mitochondria (PMID 16872633)
- N-(oxo-5,6-dihydrophenanthridin-2-yl)-N,N-dimethylacetamide hydrochloride inhibits the reaction [Hydrogen Peroxide results in increased negative regulation of cellular respiration], in Bone Marrow, Macrophages (PMID 30502458)
- [N-(oxo-5,6-dihydrophenanthridin-2-yl)-N,N-dimethylacetamide hydrochloride results in decreased response to wounding] which results in increased negative regulation of cysteine-type endopeptidase activity, in Brain (PMID 28642177)
- N-(oxo-5,6-dihydrophenanthridin-2-yl)-N,N-dimethylacetamide hydrochloride results in increased negative regulation of G1/S transition of mitotic cell cycle, in Embryo, Mammalian, Fibroblasts, Cells, Cultured (PMID 30665718)
- N-(oxo-5,6-dihydrophenanthridin-2-yl)-N,N-dimethylacetamide hydrochloride promotes the reaction [Hydrogen Peroxide results in increased negative regulation of G2/M transition of mitotic cell cycle], in Photoreceptor Cells, Vertebrate, Cell Line (PMID 31494107)
- N-(oxo-5,6-dihydrophenanthridin-2-yl)-N,N-dimethylacetamide hydrochloride results in increased negative regulation of G2/M transition of mitotic cell cycle, in Neural Stem Cells, Cells, Cultured (PMID 30665718)
- N-(oxo-5,6-dihydrophenanthridin-2-yl)-N,N-dimethylacetamide hydrochloride results in increased negative regulation of microglial cell activation, in Brain (PMID 27444121)
- N-(oxo-5,6-dihydrophenanthridin-2-yl)-N,N-dimethylacetamide hydrochloride inhibits the reaction [Carbon Tetrachloride results in increased negative regulation of mitochondrial electron transport, NADH to ubiquinone], in Mitochondria, Liver (PMID 27318789)
- N-(oxo-5,6-dihydrophenanthridin-2-yl)-N,N-dimethylacetamide hydrochloride promotes the reaction [Cisplatin results in increased negative regulation of mitochondrial fusion], in Melanocytes, Cell Line, Tumor (PMID 31133874)
- N-(oxo-5,6-dihydrophenanthridin-2-yl)-N,N-dimethylacetamide hydrochloride promotes the reaction [Temozolomide results in increased negative regulation of mitochondrial fusion], in Melanocytes, Cell Line, Tumor (PMID 31133874)
- N-(oxo-5,6-dihydrophenanthridin-2-yl)-N,N-dimethylacetamide hydrochloride inhibits the reaction [Ethanol results in increased negative regulation of multicellular organism growth], in Body Regions (PMID 29317476)
- N-(oxo-5,6-dihydrophenanthridin-2-yl)-N,N-dimethylacetamide hydrochloride results in increased negative regulation of NAD+ ADP-ribosyltransferase activity, in Mesentery, Lymph Nodes, CD4-Positive T-Lymphocytes (PMID 20634404)
- N-(oxo-5,6-dihydrophenanthridin-2-yl)-N,N-dimethylacetamide hydrochloride results in increased negative regulation of NAD+ ADP-ribosyltransferase activity, in Spleen, CD4-Positive T-Lymphocytes (PMID 20634404)
- [N-(oxo-5,6-dihydrophenanthridin-2-yl)-N,N-dimethylacetamide hydrochloride results in increased negative regulation of T cell receptor signaling pathway] which results in increased negative regulation of NAD+ ADP-ribosyltransferase activity, in Mesentery, Lymph Nodes, CD4-Positive T-Lymphocytes (PMID 20634404)
- [N-(oxo-5,6-dihydrophenanthridin-2-yl)-N,N-dimethylacetamide hydrochloride results in decreased response to wounding] which results in increased negative regulation of necrotic cell death, in Cerebral Cortex, Neurons (PMID 25668593)
- [N-(oxo-5,6-dihydrophenanthridin-2-yl)-N,N-dimethylacetamide hydrochloride results in decreased response to wounding] which results in increased negative regulation of neuron apoptotic process, in Cerebral Cortex, Neurons (PMID 25668593)
- [Metronidazole co-treated with Tetracycline co-treated with bismuth tripotassium dicitrate] promotes the reaction [[N-(oxo-5,6-dihydrophenanthridin-2-yl)-N,N-dimethylacetamide hydrochloride results in decreased response to bacterium] which results in increased negative regulation of neutrophil extravasation], in Gastric Mucosa (PMID 20634404)
- [N-(oxo-5,6-dihydrophenanthridin-2-yl)-N,N-dimethylacetamide hydrochloride results in decreased response to bacterium] which results in increased negative regulation of neutrophil extravasation, in Gastric Mucosa (PMID 20634404)
- [NOS3 gene mutant form results in increased susceptibility to N-(oxo-5,6-dihydrophenanthridin-2-yl)-N,N-dimethylacetamide hydrochloride] which results in increased negative regulation of systemic arterial blood pressure, in Cardiovascular System (PMID 22421449)
- [N-(oxo-5,6-dihydrophenanthridin-2-yl)-N,N-dimethylacetamide hydrochloride results in decreased response to bacterium] which results in increased negative regulation of T cell activation, in Mesentery, Lymph Nodes, CD4-Positive T-Lymphocytes (PMID 20634404)
- [N-(oxo-5,6-dihydrophenanthridin-2-yl)-N,N-dimethylacetamide hydrochloride results in decreased response to bacterium] which results in increased negative regulation of T cell proliferation, in Gastric Mucosa (PMID 20634404)
- [N-(oxo-5,6-dihydrophenanthridin-2-yl)-N,N-dimethylacetamide hydrochloride results in increased negative regulation of T cell receptor signaling pathway] which results in increased negative regulation of T cell proliferation, in Spleen, CD4-Positive T-Lymphocytes (PMID 20634404)
- [N-(oxo-5,6-dihydrophenanthridin-2-yl)-N,N-dimethylacetamide hydrochloride results in increased negative regulation of T cell receptor signaling pathway] which results in increased negative regulation of T cell proliferation, in Mesentery, Lymph Nodes, CD4-Positive T-Lymphocytes (PMID 20634404)
- [N-(oxo-5,6-dihydrophenanthridin-2-yl)-N,N-dimethylacetamide hydrochloride results in increased negative regulation of T cell receptor signaling pathway] which results in increased negative regulation of T cell proliferation, in Mesentery, Lymph Nodes, CD8-Positive T-Lymphocytes (PMID 20634404)
- N-(oxo-5,6-dihydrophenanthridin-2-yl)-N,N-dimethylacetamide hydrochloride results in increased negative regulation of T cell receptor signaling pathway, in Spleen, CD4-Positive T-Lymphocytes (PMID 20634404)
- N-(oxo-5,6-dihydrophenanthridin-2-yl)-N,N-dimethylacetamide hydrochloride results in increased negative regulation of T cell receptor signaling pathway, in Mesentery, Lymph Nodes, CD4-Positive T-Lymphocytes (PMID 20634404)
- N-(oxo-5,6-dihydrophenanthridin-2-yl)-N,N-dimethylacetamide hydrochloride results in increased negative regulation of T cell receptor signaling pathway, in Mesentery, Lymph Nodes, CD8-Positive T-Lymphocytes (PMID 20634404)
- [N-(oxo-5,6-dihydrophenanthridin-2-yl)-N,N-dimethylacetamide hydrochloride results in increased negative regulation of T cell receptor signaling pathway] which results in decreased expression of and results in decreased secretion of IFNG protein, in Mesentery, Lymph Nodes, CD4-Positive T-Lymphocytes (PMID 20634404)
- [N-(oxo-5,6-dihydrophenanthridin-2-yl)-N,N-dimethylacetamide hydrochloride results in increased negative regulation of T cell receptor signaling pathway] which results in decreased expression of IFNG mRNA, in Mesentery, Lymph Nodes, CD4-Positive T-Lymphocytes (PMID 20634404)
- [N-(oxo-5,6-dihydrophenanthridin-2-yl)-N,N-dimethylacetamide hydrochloride results in increased negative regulation of T cell receptor signaling pathway] which results in decreased expression of IL2 mRNA, in Mesentery, Lymph Nodes, CD4-Positive T-Lymphocytes (PMID 20634404)
- [N-(oxo-5,6-dihydrophenanthridin-2-yl)-N,N-dimethylacetamide hydrochloride results in increased negative regulation of T cell receptor signaling pathway] which results in decreased expression of IL2RA protein, in Mesentery, Lymph Nodes, CD4-Positive T-Lymphocytes (PMID 20634404)
- N-(oxo-5,6-dihydrophenanthridin-2-yl)-N,N-dimethylacetamide hydrochloride results in increased negative regulation of T-helper 1 cell activation, in Spinal Cord (PMID 15159442)
- N-(oxo-5,6-dihydrophenanthridin-2-yl)-N,N-dimethylacetamide hydrochloride results in decreased neuron projection extension, in Neurons, Cell Line, Tumor (PMID 25412316)
- [N-(oxo-5,6-dihydrophenanthridin-2-yl)-N,N-dimethylacetamide hydrochloride results in decreased neuron projection extension] which affects the localization of VCL protein, in Neurons, Cell Line, Tumor (PMID 25412316)
- N-(oxo-5,6-dihydrophenanthridin-2-yl)-N,N-dimethylacetamide hydrochloride inhibits the reaction [IFNG results in increased nitric oxide biosynthetic process], in Microglia, Cell Line (PMID 24476502)
- N-(oxo-5,6-dihydrophenanthridin-2-yl)-N,N-dimethylacetamide hydrochloride inhibits the reaction [Lipopolysaccharides results in increased nitric oxide biosynthetic process], in Lung (PMID 11818323)
- N-(oxo-5,6-dihydrophenanthridin-2-yl)-N,N-dimethylacetamide hydrochloride inhibits the reaction [Lipopolysaccharides results in increased nitric oxide biosynthetic process], in Microglia, Cell Line (PMID 24476502)
- [N-(oxo-5,6-dihydrophenanthridin-2-yl)-N,N-dimethylacetamide hydrochloride co-treated with Temozolomide] results in increased nuclear fragmentation involved in apoptotic nuclear change, in Melanocytes, Cell Line, Tumor (PMID 31133874)
- N-(oxo-5,6-dihydrophenanthridin-2-yl)-N,N-dimethylacetamide hydrochloride promotes the reaction [Cisplatin results in increased nuclear fragmentation involved in apoptotic nuclear change], in Melanocytes, Cell Line, Tumor (PMID 31133874)
- N-(oxo-5,6-dihydrophenanthridin-2-yl)-N,N-dimethylacetamide hydrochloride results in increased nuclear fragmentation involved in apoptotic nuclear change, in Melanocytes, Cell Line, Tumor (PMID 31133874)
- N-(oxo-5,6-dihydrophenanthridin-2-yl)-N,N-dimethylacetamide hydrochloride inhibits the reaction [Ethanol results in increased peptidyl-tyrosine modification], in Liver (PMID 27984176)
- N-(oxo-5,6-dihydrophenanthridin-2-yl)-N,N-dimethylacetamide hydrochloride inhibits the reaction [PRPH2 gene mutant form results in decreased photoreceptor cell outer segment organization], in Photoreceptor Cells, Vertebrate (PMID 28723922)
- N-(oxo-5,6-dihydrophenanthridin-2-yl)-N,N-dimethylacetamide hydrochloride inhibits the reaction [Glucose results in increased podocyte apoptotic process], in Podocytes, Cells, Cultured (PMID 17065336)
- N-(oxo-5,6-dihydrophenanthridin-2-yl)-N,N-dimethylacetamide hydrochloride inhibits the reaction [PRPH2 gene mutant form results in increased positive regulation of apoptotic DNA fragmentation], in Photoreceptor Cells, Vertebrate (PMID 28723922)
- N-(oxo-5,6-dihydrophenanthridin-2-yl)-N,N-dimethylacetamide hydrochloride promotes the reaction [Methylnitronitrosoguanidine results in increased positive regulation of apoptotic DNA fragmentation], in Thymocytes, Cells, Cultured (PMID 17428624)
- [N-(oxo-5,6-dihydrophenanthridin-2-yl)-N,N-dimethylacetamide hydrochloride co-treated with Cisplatin] results in increased positive regulation of apoptotic process, in Melanocytes, Cell Line, Tumor (PMID 31133874)
- [N-(oxo-5,6-dihydrophenanthridin-2-yl)-N,N-dimethylacetamide hydrochloride co-treated with Temozolomide] results in increased positive regulation of apoptotic process, in Melanocytes, Cell Line, Tumor (PMID 31133874)
- N-(oxo-5,6-dihydrophenanthridin-2-yl)-N,N-dimethylacetamide hydrochloride promotes the reaction [Hydrogen Peroxide results in increased positive regulation of apoptotic process], in Retina (PMID 31494107)
- N-(oxo-5,6-dihydrophenanthridin-2-yl)-N,N-dimethylacetamide hydrochloride results in increased positive regulation of apoptotic process, in Melanocytes, Cell Line, Tumor (PMID 31133874)
- N-(oxo-5,6-dihydrophenanthridin-2-yl)-N,N-dimethylacetamide hydrochloride inhibits the reaction [[Dietary Fats co-treated with Dietary Sucrose] results in increased positive regulation of ATP metabolic process], in Liver (PMID 31273855)
- N-(oxo-5,6-dihydrophenanthridin-2-yl)-N,N-dimethylacetamide hydrochloride inhibits the reaction [[[Dietary Fats co-treated with Dietary Sucrose] results in increased positive regulation of ATP metabolic process] which results in decreased abundance of Adenosine Triphosphate], in Liver (PMID 31273855)
- N-(oxo-5,6-dihydrophenanthridin-2-yl)-N,N-dimethylacetamide hydrochloride inhibits the reaction [Hydrogen Peroxide results in increased positive regulation of ATP metabolic process], in Bone Marrow, Macrophages (PMID 30502458)
- N-(oxo-5,6-dihydrophenanthridin-2-yl)-N,N-dimethylacetamide hydrochloride inhibits the reaction [[Hydrogen Peroxide results in increased positive regulation of ATP metabolic process] which results in decreased abundance of Adenosine Triphosphate], in Bone Marrow, Macrophages (PMID 30502458)
- N-(oxo-5,6-dihydrophenanthridin-2-yl)-N,N-dimethylacetamide hydrochloride inhibits the reaction [[[Ascorbic Acid co-treated with Dexamethasone co-treated with beta-glycerophosphoric acid] results in increased positive regulation of extracellular matrix constituent secretion] which results in increased positive regulation of biomineral tissue development], in Mesenchymal Stem Cells, Cells, Cultured (PMID 26492236)
- N-(oxo-5,6-dihydrophenanthridin-2-yl)-N,N-dimethylacetamide hydrochloride inhibits the reaction [[[Ascorbic Acid co-treated with Dexamethasone co-treated with beta-glycerophosphoric acid] results in increased positive regulation of extracellular matrix constituent secretion] which results in increased positive regulation of biomineral tissue development], in Osteoblasts, Cell Line (PMID 26492236)
- [N-(oxo-5,6-dihydrophenanthridin-2-yl)-N,N-dimethylacetamide hydrochloride results in decreased response to wounding] which results in increased positive regulation of blood-brain barrier permeability, in Brain (PMID 28642177)
- [N-(oxo-5,6-dihydrophenanthridin-2-yl)-N,N-dimethylacetamide hydrochloride results in decreased response to wounding] which results in increased positive regulation of blood-brain barrier permeability, in Cerebral Cortex (PMID 25668593)
- N-(oxo-5,6-dihydrophenanthridin-2-yl)-N,N-dimethylacetamide hydrochloride inhibits the reaction [Hydrogen Peroxide results in increased positive regulation of cell death], in Microglia, Cells, Cultured (PMID 28322340)
- N-(oxo-5,6-dihydrophenanthridin-2-yl)-N,N-dimethylacetamide hydrochloride inhibits the reaction [Zinc results in increased positive regulation of cell death], in Microglia, Cells, Cultured (PMID 28322340)
- N-(oxo-5,6-dihydrophenanthridin-2-yl)-N,N-dimethylacetamide hydrochloride results in increased positive regulation of cell death, in Mesenchymal Stem Cells, Cells, Cultured (PMID 26492236)
- N-(oxo-5,6-dihydrophenanthridin-2-yl)-N,N-dimethylacetamide hydrochloride results in increased positive regulation of cell death, in Osteoblasts, Cell Line (PMID 26492236)
- N-(oxo-5,6-dihydrophenanthridin-2-yl)-N,N-dimethylacetamide hydrochloride inhibits the reaction [AGT protein modified form results in increased positive regulation of cellular extravasation], in Aorta, Abdominal, Leukocytes, Mononuclear (PMID 30354818)
- [N-(oxo-5,6-dihydrophenanthridin-2-yl)-N,N-dimethylacetamide hydrochloride results in decreased response to wounding] which results in increased positive regulation of collagen biosynthetic process, in Cerebral Cortex (PMID 25668593)
- N-(oxo-5,6-dihydrophenanthridin-2-yl)-N,N-dimethylacetamide hydrochloride inhibits the reaction [Methylnitronitrosoguanidine results in increased positive regulation of cytolysis], in Thymocytes, Cells, Cultured (PMID 17428624)
- N-(oxo-5,6-dihydrophenanthridin-2-yl)-N,N-dimethylacetamide hydrochloride inhibits the reaction [Hydrogen Peroxide results in increased positive regulation of cytosolic calcium ion concentration], in Microglia, Cells, Cultured (PMID 28322340)
- N-(oxo-5,6-dihydrophenanthridin-2-yl)-N,N-dimethylacetamide hydrochloride inhibits the reaction [Zinc results in increased positive regulation of cytosolic calcium ion concentration], in Microglia, Cells, Cultured (PMID 28322340)
- N-(oxo-5,6-dihydrophenanthridin-2-yl)-N,N-dimethylacetamide hydrochloride inhibits the reaction [[Ascorbic Acid co-treated with Dexamethasone co-treated with beta-glycerophosphoric acid] results in increased positive regulation of extracellular matrix constituent secretion], in Mesenchymal Stem Cells, Cells, Cultured (PMID 26492236)
- N-(oxo-5,6-dihydrophenanthridin-2-yl)-N,N-dimethylacetamide hydrochloride inhibits the reaction [[Ascorbic Acid co-treated with Dexamethasone co-treated with beta-glycerophosphoric acid] results in increased positive regulation of extracellular matrix constituent secretion], in Osteoblasts, Cell Line (PMID 26492236)
- N-(oxo-5,6-dihydrophenanthridin-2-yl)-N,N-dimethylacetamide hydrochloride inhibits the reaction [[Dietary Fats co-treated with Dietary Sucrose] results in increased positive regulation of hepatic stellate cell activation], in Liver (PMID 31273855)
- N-(oxo-5,6-dihydrophenanthridin-2-yl)-N,N-dimethylacetamide hydrochloride results in increased positive regulation of histone deacetylase activity, in NIH 3T3 Cells (PMID 26636673)
- N-(oxo-5,6-dihydrophenanthridin-2-yl)-N,N-dimethylacetamide hydrochloride inhibits the reaction [Dextran Sulfate results in increased positive regulation of inflammatory response], in Intestine, Large (PMID 11766996)
- N-(oxo-5,6-dihydrophenanthridin-2-yl)-N,N-dimethylacetamide hydrochloride inhibits the reaction [[Dietary Fats co-treated with Dietary Sucrose] results in increased positive regulation of lipid storage], in Liver (PMID 31273855)
- N-(oxo-5,6-dihydrophenanthridin-2-yl)-N,N-dimethylacetamide hydrochloride inhibits the reaction [Bleomycin results in increased positive regulation of lymphocyte chemotaxis], in Lung (PMID 26600069)
- N-(oxo-5,6-dihydrophenanthridin-2-yl)-N,N-dimethylacetamide hydrochloride inhibits the reaction [Bleomycin results in increased positive regulation of macrophage chemotaxis], in Lung (PMID 26600069)
- N-(oxo-5,6-dihydrophenanthridin-2-yl)-N,N-dimethylacetamide hydrochloride inhibits the reaction [Lipopolysaccharides results in increased positive regulation of microglial cell activation], in Cerebellum, Microglia (PMID 26954031)
- N-(oxo-5,6-dihydrophenanthridin-2-yl)-N,N-dimethylacetamide hydrochloride inhibits the reaction [[MBP protein co-treated with Freund's Adjuvant] results in increased positive regulation of microglial cell migration], in Spinal Cord (PMID 15159442)
- N-(oxo-5,6-dihydrophenanthridin-2-yl)-N,N-dimethylacetamide hydrochloride results in increased positive regulation of mitochondrial electron transport, NADH to ubiquinone, in Mitochondria, Liver (PMID 31273855)
- NAD inhibits the reaction [N-(oxo-5,6-dihydrophenanthridin-2-yl)-N,N-dimethylacetamide hydrochloride inhibits the reaction [Bleomycin results in increased positive regulation of NAD+ ADP-ribosyltransferase activity]], in Lung, Microvessels, Endothelial Cells, Cells, Cultured (PMID 12006805)
- NAD inhibits the reaction [N-(oxo-5,6-dihydrophenanthridin-2-yl)-N,N-dimethylacetamide hydrochloride inhibits the reaction [[Bleomycin results in increased positive regulation of NAD+ ADP-ribosyltransferase activity] which results in increased abundance of Poly Adenosine Diphosphate Ribose]], in Macrophages, Cell Line, Tumor (PMID 12006805)
- N-(oxo-5,6-dihydrophenanthridin-2-yl)-N,N-dimethylacetamide hydrochloride inhibits the reaction [Bleomycin results in increased positive regulation of NAD+ ADP-ribosyltransferase activity], in Lung, Microvessels, Endothelial Cells, Cells, Cultured (PMID 12006805)
- N-(oxo-5,6-dihydrophenanthridin-2-yl)-N,N-dimethylacetamide hydrochloride inhibits the reaction [[Bleomycin results in increased positive regulation of NAD+ ADP-ribosyltransferase activity] which results in increased abundance of Poly Adenosine Diphosphate Ribose], in Lung, Microvessels, Endothelial Cells, Cells, Cultured (PMID 12006805)
- N-(oxo-5,6-dihydrophenanthridin-2-yl)-N,N-dimethylacetamide hydrochloride inhibits the reaction [Hydrogen Peroxide results in increased positive regulation of NAD+ ADP-ribosyltransferase activity], in Photoreceptor Cells, Vertebrate, Cell Line (PMID 31494107)
